MNXR142630: R group artificial flux (C18:3, n-3)

Reaction: 8 (9Z,12Z,15Z)-octadecatrienoyl-CoA [side 1] + 16 FADH2 [side 2] + CoA [side 2] + 8 NADPH [side 2] = 16 FAD [side 2] + 9 R group 2 Coenzyme A [side 1] + 8 NADP(+) [side 2]
Not balanced or not checked. Transport between compartments.
Compounds:
- (9Z,12Z,15Z)-octadecatrienoyl-CoA (MNXM1104785; chebi:74034), C39H60N7O17P3S, charge -4, SMILES CC/C=C\C/C=C\C/C=C\CCCCCCCC(=O)SCCNC(=O)CCNC(=O)[C@H](O)C(C)(C)COP(=O)([O-])OP(=O)([O-])OC[C@H]1O[C@@H](N2C=NC3=C2N=CN=C3N)[C@H](O)[C@@H]1OP(=O)([O-])[O-]
- FADH2 (MNXM1105762; chebi:58307), C27H33N9O15P2, charge -2, SMILES CC1=CC2=C(C=C1C)N(C[C@H](O)[C@H](O)[C@H](O)COP(=O)([O-])OP(=O)([O-])OC[C@H]1O[C@@H](N3C=NC4=C3N=CN=C4N)[C@H](O)[C@@H]1O)C1=C(N2)C(=O)NC(=O)N1
- CoA (MNXM727276; chebi:57287), C21H32N7O16P3S, charge -4, SMILES CC(C)(COP(=O)([O-])OP(=O)([O-])OC[C@H]1O[C@@H](N2C=NC3=C2N=CN=C3N)[C@H](O)[C@@H]1OP(=O)([O-])[O-])[C@@H](O)C(=O)NCCC(=O)NCCS
- NADPH (MNXM738702; chebi:57783), C21H26N7O17P3, charge -4, SMILES NC(=O)C1=CN([C@@H]2O[C@H](COP(=O)([O-])OP(=O)([O-])OC[C@H]3O[C@@H](N4C=NC5=C4N=CN=C5N)[C@H](OP(=O)([O-])[O-])[C@@H]3O)[C@@H](O)[C@H]2O)C=CC1
- FAD (MNXM1364149; chebi:57692), C27H33N9O15P2, charge 0, SMILES CC1=CC2=C(C=C1C)N(C[C@H](O)[C@H](O)[C@H](O)COP(=O)(O)OP(=O)(O)OC[C@H]1O[C@@H](N3C=NC4=C3N=CN=C4N)[C@H](O)[C@@H]1O)C1=NC(=O)NC(=O)C1=N2
- R group 2 Coenzyme A (MNXM162348; biggM:R2coa_cho)
- NADP(+) (MNXM5; chebi:58349), C21H25N7O17P3, charge -3, SMILES NC(=O)C1=CC=C[N+]([C@@H]2O[C@H](COP(=O)([O-])OP(=O)([O-])OC[C@H]3O[C@@H](N4C=NC5=C4N=CN=C5N)[C@H](OP(=O)([O-])[O-])[C@@H]3O)[C@@H](O)[C@H]2O)=C1

The same reaction in each source database:
- BiGG ARTFR202_cho (R group artificial flux (C18:3, n-3)): 2 Flavin adenine dinucleotide oxidized [mitochondrion] + Nicotinamide adenine dinucleotide phosphate [mitochondrion] + 1.125 R group 2 Coenzyme A [cytosol] = 0.125 Coenzyme A [mitochondrion] + 2 Flavin adenine dinucleotide reduced [mitochondrion] + H+ [mitochondrion] + Nicotinamide adenine dinucleotide phosphate - reduced [mitochondrion] + Alpha-Linolenoyl-CoA [cytosol]
